Disease: Chronic lymphocytic leukemia
KEGG disease H00005
Category: Cancer

Chronic lymphocytic leukemia (CLL) is caused by the abnormal progressive accumulation of functionally incompetent monoclonal B-lymphocytes in blood, bone marrow, lymph nodes and spleen. It is the most common adult leukemia in Western countries, accounting for about 30% of total leukaemias. Worldwide there are approximately 180,000 new cases every year. A main focus in CLL research involved the evaluation of genetic features related to somatic gene mutation or deletions that disrupt apoptosis and enhance tumor cell proliferation. The best characterized genes are TP53 (also known as p53) and ATM, for which mutations and/or deletions have been described that predict rapid disease progression, resistance to conventional therapies and poor survival.

[Genes]
  Bcl-2 (overexpression) (BCL2 apoptosis regulator)
  p53 (mutation) (tumor protein p53)
  ATM (germline and somatic mutation) (ATM serine/threonine kinase)
  Fas (absent) (Fas cell surface death receptor)

[Networks]
  Double-strand break repair (nt06506)

[Drugs]
  Cyclophosphamide
  Chlorambucil
  Bendamustine hydrochloride
  Fludarabine phosphate
  Ibrutinib (chromosome 17p deletion)
  Acalabrutinib
  Pirtobrutinib
  Idelalisib
  Duvelisib hydrate
  Pemigatinib (FGFR1 rearrangement)
  Rituximab (CD20 positive)
  Rituximab and hyaluronidase
  Ofatumumab
  Obinutuzumab
  Venetoclax (chromosome 17p deletion)
  Alemtuzumab
  Sodium phosphate P 32
  Ibritumomab tiuxetan (CD20-directed)

[Parent group]
  Non-Hodgkin lymphoma

[Classification]
  Human diseases in ICD-11 classification > 02 Neoplasms > Neoplasms of haematopoietic or lymphoid tissues > Mature B-cell neoplasms > 2A82  Mature B-cell neoplasm with leukaemic behaviour
  Pathway-based classification of diseases > Replication, repair and transcription > nt06506  Double-strand break repair
  Tumor markers [br08442.html]
  Cancer-associated carbohydrates [br08441.html]

[Cross-references]
  ICD-11: 2A82.0
  MeSH: D015451

[References]
  Chen J and McMillan NA. Molecular basis of pathogenesis, prognosis and therapy in chronic lymphocytic leukaemia. Cancer Biol Ther 7:174-9 (2008) doi:10.4161/cbt.7.2.5262
  Plass C et al. Molecular profiling of chronic lymphocytic leukaemia: genetics meets epigenetics to identify predisposing genes. Br J Haematol 139:744-52 (2007) doi:10.1111/j.1365-2141.2007.06875.x
  Bannerji R and Byrd JC. Update on the biology of chronic lymphocytic leukemia. Curr Opin Oncol 12:22-9 (2000) doi:10.1097/00001622-200001000-00004
  Caligaris-Cappio F. Biology of chronic lymphocytic leukemia. Rev Clin Exp Hematol 4:5-21 (2000) doi:10.1046/j.1468-0734.2000.00001.x
  Blair A and Kazerouni N. Reactive chemicals and cancer. Cancer Causes Control 8:473-90 (1997) PMID:9498905
  Graff JJ et al. Chemical exposures in the synthetic rubber industry and lymphohematopoietic cancer mortality. J Occup Environ Med 47:916-32 (2005) doi:10.1097/01.jom.0000172866.16615.db
  Luch A. Nature and nurture - lessons from chemical carcinogenesis. Nat Rev Cancer 5:113-25 (2005) doi:10.1038/nrc1546
  Kolman A et al. Genotoxic effects of ethylene oxide, propylene oxide and epichlorohydrin in humans: update review (1990-2001). Mutat Res 512:173-94 (2002) doi:10.1016/S1383-5742(02)00067-4
  Alder N et al. Meta-analysis of mortality and cancer incidence among workers in the synthetic rubber-producing industry. Am J Epidemiol 164:405-20 (2006) doi:10.1093/aje/kwj252
  Sathiakumar N et al. An updated study of mortality among North American synthetic rubber industry workers. Occup Environ Med 62:822-9 (2005) doi:10.1136/oem.2004.018176
